Automatic matches of the figure's words to Homo sapiens gene names (unchecked): DAO, FABP2, GPX4

Caption: MC-LR induces sepsis through the ferroptosis pathway. MC-LR exposure inhibits the Nrf2/GPX4 pathway, leading to Fe2⁺ accumulation and triggering ferroptosis in intestinal epithelial cells. MC-LR enters renal cells via OATP, suppresses GPX4 expression, reduces GSH production, exacerbates mitochondrial lipid peroxidation, and promotes ferroptosis in renal cells. Simultaneously, MC-LR activates the Erk/MAPK pathway, causing Fe2⁺ accumulation and increased ROS in brain glial cells, contributing to sepsis-related diseases
Paper: Unraveling the Role of Microcystin-LR in Ferroptosis and Sepsis Pathogenesis: A Comprehensive Review. Honglian Ying, et al. Biomolecules. 2025 Jul;15(7). PMC12292872, F5
Pathway figure: MC-LR induces sepsis through the ferroptosis pathway
